NF-kappa B signaling pathway
Organism: Homo sapiens
Source: CPAD, pathway

Members (68):
ANO1, ANXA2, AURKA, AXL, BIRC3, BIRC7, BMP2, CCL18, CCN2, CCR7, CD40, CDH17, CIAPIN1, CUEDC2, CUL4A, CXCL12, DACT1, DDX20, EFEMP1, FADD, FKBP5, GKN1, GLI1, GOLPH3, GPR87, GSK3B, HMGB1, HSPB1, HTRA1, IMP3, KCNH2, KLF5, MAFIP, MALT1, MAP3K14, MCC, MT2A, MUC13, NOTCH4, PAK4, PDGFD, PDPK1, PIK3R3, PLCE1, PRDX3, PTEN, RCAN1, RELA, RPS3, SLC16A1
SNAI1, SND1, SPP1, TAB3, TGFA, TGM2, TIFA, TLR2, TLR4, TNFAIP1, TNFRSF12A, TNFRSF8, TNFSF13, TP53, TRIM13, TRIM14, URGCP, YBX1